Compound: Afzelin
KEGG compound C16911
Also called: Kaempferin; Kaempferol 3-O-alpha-L-rhamnoside

Properties
* Formula: C21H20O10
* Exact mass: 432.1056
* Mol weight: 432.38

Reactions
* Kaempferol + UDP-L-rhamnose <=> Afzelin + UDP (R09802, EC 2.4.1.-)
* Afzelin + UDP-glucose <=> Kaempferol 3-O-rhamnoside-7-O-glucoside + UDP (R12047, EC 2.4.1.-)

Pathways
* Flavone and flavonol biosynthesis (map00944)

Classification
* Lipids > PK  Polyketides > PK12 Flavonoids > PK1211 Flavones and Flavonols
* Glycosides > O-glycosides > Flavonoid glycosides > Flavones and flavonols
* Dietary phytochemicals [br08012.html] > Flavonoids

Cross-references
* CAS: 482-39-3
* PubChem: 96023404
* ChEBI: 80790
* LIPIDMAPS: LMPK12111842
* KNApSAcK: C00005140
* PDB-CCD: AFE[PDBj]
* NIKKAJI: J12.243B
